cornin iridoid
Homo sapiens, Comparative Toxicogenomics Database, MeSH C000511

Cornin iridoid results in increased expression of protein:
- VEGFA (PMID 23702325)

Interactions in context:
- FLT1 protein alternative form inhibits the reaction [cornin iridoid results in increased expression of VEGFA protein] (PMID 23702325)
- FLT1 protein alternative form results in decreased susceptibility to cornin iridoid (PMID 23702325)
- 2-(4-morpholinyl)-8-phenyl-4H-1-benzopyran-4-one inhibits the reaction [cornin iridoid results in increased expression of VEGFA protein] (PMID 23702325)
- Amino Acids, Peptides, and Proteins inhibits the reaction [cornin iridoid results in increased expression of VEGFA protein] (PMID 23702325)

Effects on cell and tissue processes:
- cornin iridoid affects nitric oxide-cGMP-mediated signaling pathway, in Brain, Microvessels, Endothelial Cells, Cell Line (PMID 23702325)
- cornin iridoid affects phosphatidylinositol 3-kinase signaling, in Brain, Microvessels, Endothelial Cells, Cell Line (PMID 23702325)
- cornin iridoid affects positive regulation of angiogenesis, in Brain, Microvessels, Endothelial Cells, Cell Line (PMID 23702325)
- cornin iridoid affects positive regulation of cell population proliferation, in Brain, Microvessels, Endothelial Cells, Cell Line (PMID 23702325)
- cornin iridoid affects protein kinase B signaling, in Brain, Microvessels, Endothelial Cells, Cell Line (PMID 23702325)
- cornin iridoid affects vascular endothelial growth factor signaling pathway, in Brain, Microvessels, Endothelial Cells, Cell Line (PMID 23702325)
